L-arginine biosynthesis in Saccharomyces cerevisiae (strain YJM789) (Baker's yeast)

Class: Amino-acid biosynthesis

Sub-pathway: L-ornithine and N-acetyl-L-glutamate from L-glutamate and N(2)-acetyl-L-ornithine (cyclic)
Step 1 of 1: Arginine biosynthesis bifunctional protein ArgJ, mitochondrial, gene ARG7, UniProt A6ZMC1, EC 2.3.1.35, 2.3.1.1
  N(2)-acetyl-L-ornithine + L-glutamate = N-acetyl-L-glutamate + L-ornithine [RHEA:15349]
  L-glutamate + acetyl-CoA = N-acetyl-L-glutamate + CoA + H(+) [RHEA:24292]
  Location: Mitochondrion matrix
  Evidence for the pathway: by sequence model

Sub-pathway: N(2)-acetyl-L-ornithine from L-glutamate
Step 1 of 4: Amino-acid acetyltransferase, mitochondrial, gene ARG2, UniProt A6ZPQ2, EC 2.3.1.1
  L-glutamate + acetyl-CoA = N-acetyl-L-glutamate + CoA + H(+) [RHEA:24292]
  Regulation: Feedback inhibition by L-arginine.
  Location: Mitochondrion
Step 1 of 4: Arginine biosynthesis bifunctional protein ArgJ, mitochondrial, gene ARG7, UniProt A6ZMC1, EC 2.3.1.35, 2.3.1.1
  N(2)-acetyl-L-ornithine + L-glutamate = N-acetyl-L-glutamate + L-ornithine [RHEA:15349]
  L-glutamate + acetyl-CoA = N-acetyl-L-glutamate + CoA + H(+) [RHEA:24292]
  Location: Mitochondrion matrix
  Evidence for the pathway: by sequence model
